Organism: Mammalia
Source: CORUM 5.0

Subunits:
1. ADRB2
2. Gnas

Complex: ADRB2-GNAS(L) complex